Candidate Homo sapiens genes, from OCR of the figure and alias matching: SRF, RARA, ARFGEF2, CACNG2, NCOA7

Caption: Significant signaling pathway networks in each group. Network constructed in (A) Vehicle; (B) CM; (C) UA; (D) JA; (E) JU. Red and green nodes represent the differentially expressed genes identified in these networks. A red node denotes an up-regulated gene, and a green node denotes a down-regulated gene. The intensity of colors indicates the degree of up- or down-regulation. Genes in uncolored notes were not identified as differentially expressed in our experiment and were integrated into the computationally generated networks based on the evidence stored in the IPA knowledge memory, indicating relevance to this network.
Paper: Phenotype-dependent alteration of pathways and networks reveals a pure synergistic mechanism for compounds treating mouse cerebral ischemia. Peng-qian Wang, et al. Acta Pharmacol Sin. 2015 Jun;36(6):734-747. PMC4594188, F1E
Pathway figure: Significant signaling pathway networks in each group
